Protein: ubp9 (part 2 of 2)
Species: Schizosaccharomyces pombe
Database: Gene Ontology annotations (PomBase)
Regulator gene: SPBC1703.12, ubiquitin hydrolase Ubp9

- fhn1 (SPBC1685.13), eisosome assembly protein Fhn1: target of metal-dependent deubiquitinase activity, high-throughput mutant phenotype, PMID 26412298
- SPOM_SPBC16A3.02C (SPBC16A3.02c), uncharacterized protein: target of metal-dependent deubiquitinase activity, high-throughput mutant phenotype, PMID 26412298
- vps10 (SPBC16C6.06), vacuolar protein sorting receptor vps10: target of metal-dependent deubiquitinase activity, high-throughput mutant phenotype, PMID 26412298
- ogm4 (SPBC16C6.09), ER membrane O-mannosyltransferase Ogm4: target of metal-dependent deubiquitinase activity, high-throughput mutant phenotype, PMID 26412298
- acl4 (SPBC16D10.01c), protein acl4: target of metal-dependent deubiquitinase activity, high-throughput mutant phenotype, PMID 26412298
- pcn1 (SPBC16D10.09), DNA polymerase delta processivity factor: target of metal-dependent deubiquitinase activity, high-throughput mutant phenotype, PMID 26412298
- SPOM_SPBC16E9.02C (SPBC16E9.02c), CUE domain protein: target of metal-dependent deubiquitinase activity, high-throughput mutant phenotype, PMID 26412298
- erg6 (SPBC16E9.05), sterol 24-C-methyltransferase Erg6: target of metal-dependent deubiquitinase activity, high-throughput mutant phenotype, PMID 26412298
- rps3 (SPBC16G5.14c): target of metal-dependent deubiquitinase activity, high-throughput mutant phenotype, PMID 26412298
- SPOM_SPBC16H5.08C (SPBC16H5.08c), ATP-binding cassette sub-family F protein: target of metal-dependent deubiquitinase activity, high-throughput mutant phenotype, PMID 26412298
- ypt1 (SPBC1703.10), GTPase Ypt1: target of metal-dependent deubiquitinase activity, high-throughput mutant phenotype, PMID 26412298
- SPOM_SPBC1703.13C (SPBC1703.13c), inorganic phosphate transporter: target of metal-dependent deubiquitinase activity, high-throughput mutant phenotype, PMID 26412298
- tea4 (SPBC1706.01), tip elongation aberrant protein Tea4: target of metal-dependent deubiquitinase activity, high-throughput mutant phenotype, PMID 26412298
- vrs1 (SPBC1709.02c), valine--tRNA (Val) ligase Vrs1/Vas1: target of metal-dependent deubiquitinase activity, high-throughput mutant phenotype, PMID 26412298
- ngl1 (SPBC1709.14), peptide N-glycanase: target of metal-dependent deubiquitinase activity, high-throughput mutant phenotype, PMID 26412298
- srp40 (SPBC1711.05), nucleocytoplasmic transport chaperone Srp40: target of metal-dependent deubiquitinase activity, high-throughput mutant phenotype, PMID 26412298
- fol1 (SPBC1734.03), dihydropteroate synthase: target of metal-dependent deubiquitinase activity, high-throughput mutant phenotype, PMID 26412298
- hse1 (SPBC1734.08), ESCRT-0 subunit protein HSE1: target of metal-dependent deubiquitinase activity, high-throughput mutant phenotype, PMID 26412298
- csc3 (SPBC1773.01), WD repeat-containing protein: target of metal-dependent deubiquitinase activity, high-throughput mutant phenotype, PMID 26412298
- sbp1 (SPBC1773.07c), Ran GTPase-binding protein Sbp1: target of metal-dependent deubiquitinase activity, high-throughput mutant phenotype, PMID 26412298
- nrs1 (SPBC1773.10c), asparagine--tRNA (Asn) ligase Nrs1: target of metal-dependent deubiquitinase activity, high-throughput mutant phenotype, PMID 26412298
- fim1 (SPBC1778.06c), fimbrin: target of metal-dependent deubiquitinase activity, high-throughput mutant phenotype, PMID 26412298
- pgr1 (SPBC17A3.07), glutathione reductase Pgr1;glutathione-disulfide reductase Pgr1: target of metal-dependent deubiquitinase activity, high-throughput mutant phenotype, PMID 26412298
- nep1 (SPBC17D11.01), NEDD8 protease Nep1: target of metal-dependent deubiquitinase activity, high-throughput mutant phenotype, PMID 26412298
- tif301 (SPBC17D11.05), translation initiation factor eIF3 core subunit a: target of metal-dependent deubiquitinase activity, high-throughput mutant phenotype, PMID 26412298
- rpn2 (SPBC17D11.07c), proteasome regulatory subunit Rpn2: target of metal-dependent deubiquitinase activity, high-throughput mutant phenotype, PMID 26412298
- sib3 (SPBC17G9.06c), siderophore-iron biosynthesis protein: target of metal-dependent deubiquitinase activity, high-throughput mutant phenotype, PMID 26412298
- pyr1 (SPBC17G9.11c), pyruvate carboxylase Pyr1: target of metal-dependent deubiquitinase activity, high-throughput mutant phenotype, PMID 26412298
- SPOM_SPBC18E5.01 (SPBC18E5.01), cycloisomerase 2 family protein: target of metal-dependent deubiquitinase activity, high-throughput mutant phenotype, PMID 26412298
- rpl1001 (SPBC18E5.04), 60S ribosomal protein L10: target of metal-dependent deubiquitinase activity, high-throughput mutant phenotype, PMID 26412298
- lcf1 (SPBC18H10.02), long-chain-fatty-acid-CoA ligase Lcf1: target of metal-dependent deubiquitinase activity, high-throughput mutant phenotype, PMID 26412298
- any1 (SPBC18H10.20c), arrestin-related substrate adaptor Any1: target of metal-dependent deubiquitinase activity, high-throughput mutant phenotype, PMID 26412298
- rpl35A02 (SPBC1921.01c), 60S ribosomal protein eL33: target of metal-dependent deubiquitinase activity, high-throughput mutant phenotype, PMID 26412298
- ape2 (SPBC1921.05), aminopeptidase Ape2: target of metal-dependent deubiquitinase activity, high-throughput mutant phenotype, PMID 26412298
- rcr1 (SPBC19C7.05), protein Rcr1: target of metal-dependent deubiquitinase activity, high-throughput mutant phenotype, PMID 26412298
- sac11 (SPBC19F5.03), inositol polyphosphate phosphatase: target of metal-dependent deubiquitinase activity, high-throughput mutant phenotype, PMID 26412298
- yap18 (SPBC19F8.03c), ENTH/VHS domain protein: target of metal-dependent deubiquitinase activity, high-throughput mutant phenotype, PMID 26412298
- bgs1 (SPBC19G7.05c), primary septum and spore wall linear 1,3-beta-glucan synthase catalytic subunit Bgs1: target of metal-dependent deubiquitinase activity, high-throughput mutant phenotype, PMID 26412298
- leu1 (SPBC1A4.02c), 3-isopropylmalate dehydrogenase: target of metal-dependent deubiquitinase activity, high-throughput mutant phenotype, PMID 26412298
- cct3 (SPBC1A4.08c), chaperonin-containing T-complex gamma subunit Cct3: target of metal-dependent deubiquitinase activity, high-throughput mutant phenotype, PMID 26412298
- sec13 (SPBC215.15), GATOR2-SEACAT complex/COPII-coated vesicle component/nuclear pore outer ring WD repeat protein Sec13: target of metal-dependent deubiquitinase activity, high-throughput mutant phenotype, PMID 26412298
- SPOM_SPBC216.03 (SPBC216.03), uncharacterized protein: target of metal-dependent deubiquitinase activity, high-throughput mutant phenotype, PMID 26412298
- hob1 (SPBC21D10.12), BAR adaptor protein Hob1: target of metal-dependent deubiquitinase activity, high-throughput mutant phenotype, PMID 26412298
- mcm7 (SPBC25D12.03c), DNA replication licensing factor Mcm7: target of metal-dependent deubiquitinase activity, high-throughput mutant phenotype, PMID 26412298
- cct7 (SPBC25H2.12c), chaperonin-containing T-complex eta subunit Cct7: target of metal-dependent deubiquitinase activity, high-throughput mutant phenotype, PMID 26412298
- thi2 (SPBC26H8.01), thiamine thiazole synthase: target of metal-dependent deubiquitinase activity, high-throughput mutant phenotype, PMID 26412298
- nda3 (SPBC26H8.07c), beta-1 tubulin: target of metal-dependent deubiquitinase activity, high-throughput mutant phenotype, PMID 26412298
- cwf7 (SPBC28F2.04c), Prp19 complex subunit Cwf7: target of metal-dependent deubiquitinase activity, high-throughput mutant phenotype, PMID 26412298
- his7 (SPBC29A3.02c), phosphoribosyl-AMP cyclohydrolase/phosphoribosyl-ATP pyrophosphohydrolase His7: target of metal-dependent deubiquitinase activity, high-throughput mutant phenotype, PMID 26412298
- rpl26 (SPBC29B5.03c), 60S ribosomal protein uL24: target of metal-dependent deubiquitinase activity, high-throughput mutant phenotype, PMID 26412298
- fib1 (SPBC2D10.10c), fibrillarin: target of metal-dependent deubiquitinase activity, high-throughput mutant phenotype, PMID 26412298
- hmt2 (SPBC2G5.06c), sulfide-quinone oxidoreductase: target of metal-dependent deubiquitinase activity, high-throughput mutant phenotype, PMID 26412298
- sqs1 (SPBC30B4.02c), G-patch and R3H domain-containing protein: target of metal-dependent deubiquitinase activity, high-throughput mutant phenotype, PMID 26412298
- bpl1 (SPBC30D10.07c), biotin-protein ligase: target of metal-dependent deubiquitinase activity, high-throughput mutant phenotype, PMID 26412298
- smi1 (SPBC30D10.17c), beta-glucan synthase adaptor protein Smi1: target of metal-dependent deubiquitinase activity, high-throughput mutant phenotype, PMID 26412298
- rtn1 (SPBC31A8.01c), reticulon Rtn1: target of metal-dependent deubiquitinase activity, high-throughput mutant phenotype, PMID 26412298
- pmr1 (SPBC31E1.02c), P-type calcium transport ATPase Pmr1: target of metal-dependent deubiquitinase activity, high-throughput mutant phenotype, PMID 26412298
- pep12 (SPBC31E1.04), SNARE Pep12: target of metal-dependent deubiquitinase activity, high-throughput mutant phenotype, PMID 26412298
- bch1 (SPBC31F10.16), ChAPs family protein: target of metal-dependent deubiquitinase activity, high-throughput mutant phenotype, PMID 26412298
- css1 (SPBC32F12.01c), inositol phosphosphingolipid phospholipase C Css1: target of metal-dependent deubiquitinase activity, high-throughput mutant phenotype, PMID 26412298
- rum1 (SPBC32F12.09), CDK inhibitor Rum1: target of metal-dependent deubiquitinase activity, high-throughput mutant phenotype, PMID 26412298
- act1 (SPBC32H8.12c), actin: target of metal-dependent deubiquitinase activity, high-throughput mutant phenotype, PMID 26412298
- rpb4 (SPBC337.14), DNA-directed RNA polymerase II subunit Rpb4: target of metal-dependent deubiquitinase activity, high-throughput mutant phenotype, PMID 26412298
- rpn1301 (SPBC342.04), proteasome regulatory subunit rpn1301: target of metal-dependent deubiquitinase activity, high-throughput mutant phenotype, PMID 26412298
- sre2 (SPBC354.05c), membrane-tethered transcription factor: target of metal-dependent deubiquitinase activity, high-throughput mutant phenotype, PMID 26412298
- rga6 (SPBC354.13), Rho-type GTPase-activating protein Rga6: target of metal-dependent deubiquitinase activity, high-throughput mutant phenotype, PMID 26412298
- vac8 (SPBC354.14c), protein Vac8: target of metal-dependent deubiquitinase activity, high-throughput mutant phenotype, PMID 26412298
- mfs3 (SPBC36.03c), spermidine family transporter: target of metal-dependent deubiquitinase activity, high-throughput mutant phenotype, PMID 26412298
- SPOM_SPBC36.11 (SPBC36.11), uncharacterized protein: target of metal-dependent deubiquitinase activity, high-throughput mutant phenotype, PMID 26412298
- csr103 (SPBC365.01), sec14 family protein: target of metal-dependent deubiquitinase activity, high-throughput mutant phenotype, PMID 26412298
- rpl2101 (SPBC365.03c), 60S ribosomal protein eL21: target of metal-dependent deubiquitinase activity, high-throughput mutant phenotype, PMID 26412298
- vti1 (SPBC3B9.10), SNARE protein Vti1: target of metal-dependent deubiquitinase activity, high-throughput mutant phenotype, PMID 26412298
- dip2 (SPBC3D6.12), U3 snoRNA associated protein Dip2: target of metal-dependent deubiquitinase activity, high-throughput mutant phenotype, PMID 26412298
- sul1 (SPBC3H7.02), sulfate transporter: target of metal-dependent deubiquitinase activity, high-throughput mutant phenotype, PMID 26412298
- hhp1 (SPBC3H7.15), serine/threonine protein kinase (CK1 family) Hhp1: target of metal-dependent deubiquitinase activity, high-throughput mutant phenotype, PMID 26412298
- skp1 (SPBC409.05), SCF ubiquitin ligase complex subunit Skp1: target of metal-dependent deubiquitinase activity, high-throughput mutant phenotype, PMID 26412298
- uch2 (SPBC409.06), ubiquitin hydrolase Uch2: target of metal-dependent deubiquitinase activity, high-throughput mutant phenotype, PMID 26412298
- rhb1 (SPBC428.16c), Rheb GTPase Rhb1: target of metal-dependent deubiquitinase activity, high-throughput mutant phenotype, PMID 26412298
- SPBC460.02c: target of metal-dependent deubiquitinase activity, high-throughput mutant phenotype, PMID 26412298
- str1 (SPBC4F6.09), siderophore-Fe(3+) transporter Str1: target of metal-dependent deubiquitinase activity, high-throughput mutant phenotype, PMID 26412298
- vps901 (SPBC4F6.10), guanine nucleotide exchange factor Vps901: target of metal-dependent deubiquitinase activity, high-throughput mutant phenotype, PMID 26412298
- arf1 (SPBC4F6.18c), ADP-ribosylation factor-like protein Arf1: target of metal-dependent deubiquitinase activity, high-throughput mutant phenotype, PMID 26412298
- anc1 (SPBC530.10c), ATP:ADP antiporter Anc1: target of metal-dependent deubiquitinase activity, high-throughput mutant phenotype, PMID 26412298
- rpl1901 (SPBC56F2.02), 60S ribosomal protein L19: target of metal-dependent deubiquitinase activity, high-throughput mutant phenotype, PMID 26412298
- ilv5 (SPBC56F2.12), acetohydroxyacid reductoisomerase: target of metal-dependent deubiquitinase activity, high-throughput mutant phenotype, PMID 26412298
- rpn7 (SPBC582.07c), proteasome regulatory particle lid subunit RPN7: target of metal-dependent deubiquitinase activity, high-throughput mutant phenotype, PMID 26412298
- erg9 (SPBC646.05c), squalene synthase Erg9: target of metal-dependent deubiquitinase activity, high-throughput mutant phenotype, PMID 26412298
- oss1 (SPBC646.08c), oxysterol binding protein: target of metal-dependent deubiquitinase activity, high-throughput mutant phenotype, PMID 26412298
- sds23 (SPBC646.13), protein sds23: target of metal-dependent deubiquitinase activity, high-throughput mutant phenotype, PMID 26412298
- gnd1 (SPBC660.16), phosphogluconate dehydrogenase: target of metal-dependent deubiquitinase activity, high-throughput mutant phenotype, PMID 26412298
- ubp14 (SPBC6B1.06c), ubiquitin hydrolase Ubp14: target of metal-dependent deubiquitinase activity, high-throughput mutant phenotype, PMID 26412298
- npp1 (SPBC725.05c), nucleotide pyrophosphatase: target of metal-dependent deubiquitinase activity, high-throughput mutant phenotype, PMID 26412298
- ste13 (SPBC776.09), DExD/H-box ATP-dependent RNA helicase DHH1: target of metal-dependent deubiquitinase activity, high-throughput mutant phenotype, PMID 26412298
- SPOM_SPBC83.16C (SPBC83.16c), uncharacterized protein: target of metal-dependent deubiquitinase activity, high-throughput mutant phenotype, PMID 26412298
- thf1 (SPBC839.16), C1-5,6,7,8-tetrahydrofolate (THF) synthase, trifunctional enzyme Thf1: target of metal-dependent deubiquitinase activity, high-throughput mutant phenotype, PMID 26412298
- SPOM_SPBC887.17 (SPBC887.17), transmembrane transporter: target of metal-dependent deubiquitinase activity, high-throughput mutant phenotype, PMID 26412298
- irs1 (SPBC8D2.06), isoleucine--tRNA(Ile) ligase Irs1: target of metal-dependent deubiquitinase activity, high-throughput mutant phenotype, PMID 26412298
- pho84 (SPBC8E4.01c), inorganic phosphate transporter: target of metal-dependent deubiquitinase activity, high-throughput mutant phenotype, PMID 26412298
- tuf1 (SPBC9B6.04c), translation elongation factor EF-Tu Tuf1: target of metal-dependent deubiquitinase activity, high-throughput mutant phenotype, PMID 26412298
- clc1 (SPBC9B6.08), clathrin light chain Clc1: target of metal-dependent deubiquitinase activity, high-throughput mutant phenotype, PMID 26412298
- puf2 (SPBP35G2.14), pumilio family RNA-binding protein Puf2: target of metal-dependent deubiquitinase activity, high-throughput mutant phenotype, PMID 26412298
- ppb1 (SPBP4H10.04), calcium-dependent serine/threonine protein phosphatase calcineurin catalytic subunit Ppb1: target of metal-dependent deubiquitinase activity, high-throughput mutant phenotype, PMID 26412298
- spe2 (SPBP4H10.05c), adenosylmethionine decarboxylase Spe2: target of metal-dependent deubiquitinase activity, high-throughput mutant phenotype, PMID 26412298
- SPOM_SPBP4H10.07 (SPBP4H10.07), ubiquitin-protein ligase E3: target of metal-dependent deubiquitinase activity, high-throughput mutant phenotype, PMID 26412298
- rnf10 (SPBP8B7.23), ubiquitin-protein ligase E3: target of metal-dependent deubiquitinase activity, high-throughput mutant phenotype, PMID 26412298
- cop1 (SPBPJ4664.04), coatomer alpha subunit protein: target of metal-dependent deubiquitinase activity, high-throughput mutant phenotype, PMID 26412298
- tal1 (SPCC1020.06c), transaldolase: target of metal-dependent deubiquitinase activity, high-throughput mutant phenotype, PMID 26412298
- oca2 (SPCC1020.10), serine/threonine protein kinase Oca2: target of metal-dependent deubiquitinase activity, high-throughput mutant phenotype, PMID 26412298
- rpl101 (SPCC1183.08c), 60S ribosomal protein uL1: target of metal-dependent deubiquitinase activity, high-throughput mutant phenotype, PMID 26412298
- nmt1 (SPCC1223.02), 4-amino-5-hydroxymethyl-2-methylpyrimidine phosphate synthase Nmt1: target of metal-dependent deubiquitinase activity, high-throughput mutant phenotype, PMID 26412298
- ght5 (SPCC1235.14), plasma membrane high-affinity glucose/fructose:proton symporter Ght5: target of metal-dependent deubiquitinase activity, high-throughput mutant phenotype, PMID 26412298
- ags1 (SPCC1281.01), cell wall alpha-1,3-glucan synthase Ags1: target of metal-dependent deubiquitinase activity, high-throughput mutant phenotype, PMID 26412298
- ole1 (SPCC1281.06c), acyl-coA desaturase: target of metal-dependent deubiquitinase activity, high-throughput mutant phenotype, PMID 26412298
- gst4 (SPCC1281.07c), glutathione S-transferase: target of metal-dependent deubiquitinase activity, high-throughput mutant phenotype, PMID 26412298
- hst2 (SPCC132.02), histone deacetylase, Sirtuin family, NAD-dependent Hst2: target of metal-dependent deubiquitinase activity, high-throughput mutant phenotype, PMID 26412298
- gdh2 (SPCC132.04c), NAD-dependent glutamate dehydrogenase Gdh2: target of metal-dependent deubiquitinase activity, high-throughput mutant phenotype, PMID 26412298
- vtc4 (SPCC1322.14c), transporter chaperone complex subunit vtc4: target of metal-dependent deubiquitinase activity, high-throughput mutant phenotype, PMID 26412298
- sap1 (SPCC1672.02c), switch-activating protein Sap1: target of metal-dependent deubiquitinase activity, high-throughput mutant phenotype, PMID 26412298
- yrs1 (SPCC1672.05c), tyrosine--tRNA (Tyr) ligase Yrs1: target of metal-dependent deubiquitinase activity, high-throughput mutant phenotype, PMID 26412298
- SPOM_SPCC1672.11C (SPCC1672.11c), P-type ATPase P5 type: target of metal-dependent deubiquitinase activity, high-throughput mutant phenotype, PMID 26412298
- mug174 (SPCC1682.03c), coilin Mug174: target of metal-dependent deubiquitinase activity, high-throughput mutant phenotype, PMID 26412298
- rpn1302 (SPCC16A11.16c), 19S proteasome regulatory subunit rpn1302: target of metal-dependent deubiquitinase activity, high-throughput mutant phenotype, PMID 26412298
- pin1 (SPCC16C4.03), peptidyl-prolyl cis-trans isomerase Pin1: target of metal-dependent deubiquitinase activity, high-throughput mutant phenotype, PMID 26412298
- sts5 (SPCC16C4.09), Dis3L2-like 3'-5'-exoribonuclease: target of metal-dependent deubiquitinase activity, high-throughput mutant phenotype, PMID 26412298
- ppe1 (SPCC1739.12), serine/threonine protein phosphatase PP6 catalytic subunit Ppe1: target of metal-dependent deubiquitinase activity, high-throughput mutant phenotype, PMID 26412298
- ura6 (SPCC1795.05c), uridylate kinase: target of metal-dependent deubiquitinase activity, high-throughput mutant phenotype, PMID 26412298
- fum1 (SPCC18.18c), fumarate hydratase: target of metal-dependent deubiquitinase activity, high-throughput mutant phenotype, PMID 26412298
- pcs60 (SPCC1827.03c), acetyl-CoA ligase: target of metal-dependent deubiquitinase activity, high-throughput mutant phenotype, PMID 26412298
- bgs4 (SPCC1840.02c), cell wall and secondary septum 1,6 branched 1,3-beta-glucan synthase catalytic subunit Bgs4: target of metal-dependent deubiquitinase activity, high-throughput mutant phenotype, PMID 26412298
- bfr1 (SPCC18B5.01c), plasma membrane brefeldin A efflux transporter Bfr1: target of metal-dependent deubiquitinase activity, high-throughput mutant phenotype, PMID 26412298
- cds1 (SPCC18B5.11c), replication checkpoint kinase cds1: target of metal-dependent deubiquitinase activity, high-throughput mutant phenotype, PMID 26412298
- acs1 (SPCC191.02c), acetyl-CoA ligase: target of metal-dependent deubiquitinase activity, high-throughput mutant phenotype, PMID 26412298
- pdr16 (SPCC23B6.04c), sec14 family protein: target of metal-dependent deubiquitinase activity, high-throughput mutant phenotype, PMID 26412298
- rps1702 (SPCC24B10.09), 40S ribosomal protein eS17: target of metal-dependent deubiquitinase activity, high-throughput mutant phenotype, PMID 26412298
- yta4 (SPCC24B10.10c), ATPase Msp1: target of metal-dependent deubiquitinase activity, high-throughput mutant phenotype, PMID 26412298
- ear1 (SPCC285.10c), SPRY domain membrane protein, specificity factor required for ubiquitination Ear1: target of metal-dependent deubiquitinase activity, high-throughput mutant phenotype, PMID 26412298
- pho843 (SPCC2H8.02), inorganic phosphate transporter: target of metal-dependent deubiquitinase activity, high-throughput mutant phenotype, PMID 26412298
- cnd2 (SPCC306.03c), condensin complex non-SMC subunit Cnd2: target of metal-dependent deubiquitinase activity, high-throughput mutant phenotype, PMID 26412298
- sec231 (SPCC31H12.07), COPII cargo receptor subunit Sec23a: target of metal-dependent deubiquitinase activity, high-throughput mutant phenotype, PMID 26412298
- SPOM_SPCC320.08 (SPCC320.08), transporter: target of metal-dependent deubiquitinase activity, high-throughput mutant phenotype, PMID 26412298
- nip7 (SPCC320.11c), RNA-binding and ribosome biogenesis protein: target of metal-dependent deubiquitinase activity, high-throughput mutant phenotype, PMID 26412298
- ura4 (SPCC330.05c), orotidine 5'-phosphate decarboxylase Ura4: target of metal-dependent deubiquitinase activity, high-throughput mutant phenotype, PMID 26412298
- naa15 (SPCC338.07c), NatA N-acetyltransferase complex regulatory subunit Naa15: target of metal-dependent deubiquitinase activity, high-throughput mutant phenotype, PMID 26412298
- ser3 (SPCC364.07), D-3 phosphoglycerate dehydrogenase Ser3: target of metal-dependent deubiquitinase activity, high-throughput mutant phenotype, PMID 26412298
- cfh2 (SPCC417.05c), chitin synthase regulatory factor: target of metal-dependent deubiquitinase activity, high-throughput mutant phenotype, PMID 26412298
- mam301 (SPCC4B3.03c), protein Mam30: target of metal-dependent deubiquitinase activity, high-throughput mutant phenotype, PMID 26412298
- mid1 (SPCC4B3.15), anillin-related medial ring protein Mid1: target of metal-dependent deubiquitinase activity, high-throughput mutant phenotype, PMID 26412298
- SPOM_SPCC4G3.12C (SPCC4G3.12c), ubiquitin-protein ligase E3: target of metal-dependent deubiquitinase activity, high-throughput mutant phenotype, PMID 26412298
- cue1 (SPCC4G3.13c), CUE domain-containing Cue1/4 family protein: target of metal-dependent deubiquitinase activity, high-throughput mutant phenotype, PMID 26412298
- SPOM_SPCC569.06 (SPCC569.06), uncharacterized protein: target of metal-dependent deubiquitinase activity, high-throughput mutant phenotype, PMID 26412298
- rps20 (SPCC576.09), 40S ribosomal protein uS10: target of metal-dependent deubiquitinase activity, high-throughput mutant phenotype, PMID 26412298
- SPOM_SPCC622.14 (SPCC622.14), GTPase-activating protein: target of metal-dependent deubiquitinase activity, high-throughput mutant phenotype, PMID 26412298
- eis1 (SPCC63.14), eisosome assembly protein Eis1: target of metal-dependent deubiquitinase activity, high-throughput mutant phenotype, PMID 26412298
- pmd1 (SPCC663.03), leptomycin transmembrane transporter Pmd1: target of metal-dependent deubiquitinase activity, high-throughput mutant phenotype, PMID 26412298
- put1 (SPCC70.03c), proline dehydrogenase: target of metal-dependent deubiquitinase activity, high-throughput mutant phenotype, PMID 26412298
- hmt1 (SPCC737.09c), vacuolar phytochelatin and glutathione S-conjugate ABC family transmembrane transporter Hmt1: target of metal-dependent deubiquitinase activity, high-throughput mutant phenotype, PMID 26412298
- vps35 (SPCC777.13), retromer complex subunit Vps35: target of metal-dependent deubiquitinase activity, high-throughput mutant phenotype, PMID 26412298
- psy1 (SPCC825.03c), plasma membrane SNARE Psy1: target of metal-dependent deubiquitinase activity, high-throughput mutant phenotype, PMID 26412298
- gst2 (SPCC965.07c), glutathione S-transferase Gst2: target of metal-dependent deubiquitinase activity, high-throughput mutant phenotype, PMID 26412298
- SPOM_SPCC965.13 (SPCC965.13), pyridoxal family membrane transporter: target of metal-dependent deubiquitinase activity, high-throughput mutant phenotype, PMID 26412298
- rpl35A01 (SPCP31B10.08c), 60S ribosomal protein eL33: target of metal-dependent deubiquitinase activity, high-throughput mutant phenotype, PMID 26412298
